Reaction: Holo-[acyl-carrier protein] + Lauroyl-KDO2-lipid IV(A) <-> Dodecanoyl-[acyl-carrier protein] + Di[3-deoxy-D-manno-octulosonyl]-lipid IV(A) (SABIO-RK)

Escherichia coli: Kdo2-lipid IVA lauroyltransferase (EC 2.3.1.241), lpxL (P0ACV0). Source: Purification and mutagenesis of LpxL, the lauroyltransferase of Escherichia coli lipid A biosynthesis (PMID 18656959).
  Di[3-deoxy-D-manno-octulosonyl]-lipid IV(A) + Dodecanoyl-[acyl-carrier protein] => Holo-[acyl-carrier protein] + Lauroyl-KDO2-lipid IV(A); rate law Michaelis-Menten; recombinant; pH 7.5, 30 °C; concentration(Dodecanoyl-[acyl-carrier protein]) 3e-06 to 0.00018 M, concentration(unknown compound) 4.7e-06 mg/ml, Km(Dodecanoyl-[acyl-carrier protein]) 7e-06 ± 2e-06 M, concentration(Di[3-deoxy-D-manno-octulosonyl]-lipid IV(A)) 7.5e-05 M, Vmax 0.001583 ± 8.333e-05 mol s^-1 g^-1
  Di[3-deoxy-D-manno-octulosonyl]-lipid IV(A) + Dodecanoyl-[acyl-carrier protein] => Lauroyl-KDO2-lipid IV(A) + Holo-[acyl-carrier protein]; rate law Michaelis-Menten; recombinant; pH 7.5, 30 °C; concentration(Dodecanoyl-[acyl-carrier protein]) 9e-05 M, kcat 131 s^-1, concentration(Di[3-deoxy-D-manno-octulosonyl]-lipid IV(A)) 3e-06 to 0.00018 M, Vmax 0.003683 ± 0.0001167 mol s^-1 g^-1, Km(Di[3-deoxy-D-manno-octulosonyl]-lipid IV(A)) 1.5e-05 ± 3e-06 M, concentration(unknown compound) 1.8e-07 mg/ml